Pathway figure: Hh in tracheal cell migration
Paper: The Hedgehog Signalling Pathway in Cell Migration and Guidance: What We Have Learned from Drosophila melanogaster. Sofia J. Araújo. Cancers (Basel). 2015 Dec;7(4):2012-2022. PMC4695873, F1
Candidate Drosophila melanogaster genes, from OCR of the figure and alias matching: hh, ptc, bnl, sr

Caption: Hh in tracheal cell migration. Schematic representation of one tracheal placode at stage 13; (B) detail of (A), showing the tip cells of each branch and how Bnl is expressed in the surrounding tissues in order to provide a chemoattractive signal; and (C) how canonical Hh signaling induces the expression of Bnl in the cells surrounding the tracheal tip cells (adapted from []).
